phthalyl amidase
Rhea reaction RHEA:18297

Enzyme classification: EC 3.5.1.79, phthalyl amidase
Equation: a phtalamide + H2O = phthalate + a primary amine
Left side:
- a phtalamide [N-alkylphthalic monoamide(1−)]: CHEBI:65295; formula C8H5NO3R, charge -1; SMILES *NC(=O)c1ccccc1C(=O)[O-]
- H2O [water]: CHEBI:15377; formula H2O, charge 0; SMILES O
Right side:
- phthalate [phthalate(2−)]: CHEBI:17563; formula C8H4O4, charge -2; SMILES O=C([O-])c1ccccc1C(=O)[O-]
- a primary amine [primary ammonium ion]: CHEBI:65296; formula H3NR, charge 1; SMILES *[NH3+]
Reaction SMILES (left to right): *NC(=O)C1=CC=CC=C1C(=O)[O-].[H]O[H]>>O=C([O-])C1=CC=CC=C1C(=O)[O-].*[NH3+]
Status: approved, chemically balanced.
Gene Ontology function: GO:0047418 phthalyl amidase activity
Cross-references: MetaCyc 3.5.1.79-RXN; KEGG R05167
Comment: Published in: o-Phthalyl amidase in the synthesis of loracarbef: process development using this novel biocatalyst Black, T.D.; Briggs, B.S.; Evans, R.; Muth, W.L.; Vangala, S.; Zmijewski, M.J.; Biotechnol. Lett. 18, 875-880 (1996) "Discovery, purification, and properties of o-phthalyl amidase from Xanthobacter agilis." Briggs B.S., Kreuzman A.J., Whitesitt C., Yeh W.-K., Zmijewski M.J. Jr. J. Mol. Catal., B Enzym. 2:53-69(1996)

Enzymes curated in Swiss-Prot (1 proteins, 1 organisms):
- Xanthobacter agilis: o-phthalyl amidase (P0C2Y0)
